Vitamin B9 (folate) biosynthesis in Lactiplantibacillus plantarum
Subsystem of Ankrah2021 - Genome scale metabolic model of Drosophila gut microbe Lactobacillus plantarum (BioModels MODEL2002040006), a genome-scale metabolic model of Lactiplantibacillus plantarum. It holds 12 reactions and 12 genes.

reaction | equation | compartment | EC | gene rule | PMID
GTPCI: GTP cyclohydrolase I | GTP + H2O → 2-Amino-4-hydroxy-6-(erythro-1,2,3-trihydroxypropyl)dihydropteridine triphosphate + Formate + H+ | cytoplasm | 3.5.4.16 | LpDm1_2400 | -
DNTPPA: Dihydroneopterin triphosphate pyrophosphatase | 2-Amino-4-hydroxy-6-(erythro-1,2,3-trihydroxypropyl)dihydropteridine triphosphate + H2O → Dihydroneopterin monophosphate + H+ + Diphosphate | cytoplasm | 3.6.1.67 | LpDm1_1969 or LpDm1_2402 | -
DNMPPA: Dihydroneopterin monophosphate dephosphorylase | Dihydroneopterin monophosphate + H2O → Dihydroneopterin + Phosphate | cytoplasm | 3.6.1.- | - | -
DHNPA: Dihydroneopterin aldolase | Dihydroneopterin ⇌ 2-Amino-4-hydroxy-6-hydroxymethyl-7,8-dihydropteridine + Glycolaldehyde | cytoplasm | 4.1.2.25 | LpDm1_2398 | -
HPPK: 2-amino-4-hydroxy-6-hydroxymethyldihydropteridine diphosphokinase | 2-Amino-4-hydroxy-6-hydroxymethyl-7,8-dihydropteridine + ATP → 2-Amino-4-hydroxy-6-hydroxymethyl-7,8-dihydropteridine diphosphate + AMP + H+ | cytoplasm | 2.7.6.3 | LpDm1_2399 | -
DHPS3 | 2-Amino-4-hydroxy-6-hydroxymethyl-7,8-dihydropteridine diphosphate + 4-Aminobenzoate → Dihydropteroate + Diphosphate | cytoplasm | 2.5.1.15 | LpDm1_2403 | -
DHFS: Dihydrofolate synthase | ATP + Dihydropteroate + L-Glutamate → ADP + 7,8-Dihydrofolate + H+ + Phosphate | cytoplasm | 6.3.2.12 | LpDm1_2401 or LpDm1_0473 | -
DHFR: Dihydrofolate reductase | 7,8-Dihydrofolate + H+ + NADPH ⇌ NADP+ + 5,6,7,8-Tetrahydrofolate | cytoplasm | 1.5.1.3 | LpDm1_1436 or LpDm1_2675 | -
THFGLUS: TetrahydrofolateL glutamate gamma ligase  ADP forming | ATP + L-Glutamate + 5,6,7,8-Tetrahydrofolate ⇌ ADP + H+ + Phosphate + THF-L-glutamate | cytoplasm | 6.3.2.17 | LpDm1_2401 or LpDm1_0473 | -
DHFOR2 | 7,8-Dihydrofolate + NADP+ ⇌ Folate + H+ + NADPH | cytoplasm | 1.5.1.3 | LpDm1_1436 or LpDm1_2675 | -
ADCS: 4-amino-4-deoxychorismate synthase | chorismate + L-Glutamine → 4-amino-4-deoxychorismate + L-Glutamate | cytoplasm | 2.6.1.85 | LpDm1_2859 and LpDm1_2860 | -
ADCL: 4-aminobenzoate synthase | 4-amino-4-deoxychorismate → 4-Aminobenzoate + H+ + Pyruvate | cytoplasm | 4.1.3.38 | - | -

Genes: LpDm1_2400, LpDm1_1969, LpDm1_2402, LpDm1_2398, LpDm1_2859, LpDm1_2860, LpDm1_2401, LpDm1_0473, LpDm1_1436, LpDm1_2675, LpDm1_2403, LpDm1_2399